Organism: Homo sapiens

Regulation collected from pathway and interaction resources:
- FOSB+JUN complex induces transcription of [this gene product] [ExTRI, NTNU.Curated, TRRUST; PMID 10918063, 11313996, 11792626, 12682075]
- FOSB+JUNB complex induces transcription of [this gene product] [ExTRI, NTNU.Curated, TRRUST; PMID 10918063, 11313996, 11792626, 12682075]
- FOSB+JUND complex induces transcription of [this gene product] [ExTRI, NTNU.Curated, TRRUST; PMID 10918063, 11313996, 11792626, 12682075]
- FOSL1+JUN complex induces transcription of [this gene product] [ExTRI, NTNU.Curated, TRRUST; PMID 10918063, 11313996, 11792626, 12682075]
- FOSL1+JUNB complex induces transcription of [this gene product] [ExTRI, NTNU.Curated, TRRUST; PMID 10918063, 11313996, 11792626, 12682075]
- FOSL1+JUND complex induces transcription of [this gene product] [ExTRI, NTNU.Curated, TRRUST; PMID 10918063, 11313996, 11792626, 12682075]
- FOSL2+JUN complex induces transcription of [this gene product] [ExTRI, NTNU.Curated, TRRUST; PMID 10918063, 11313996, 11792626, 12682075]
- FOSL2+JUNB complex induces transcription of [this gene product] [ExTRI, NTNU.Curated, TRRUST; PMID 10918063, 11313996, 11792626, 12682075]
- FOSL2+JUND complex induces transcription of [this gene product] [ExTRI, NTNU.Curated, TRRUST; PMID 10918063, 11313996, 11792626, 12682075]
- FOS+JUN complex induces transcription of [this gene product] [ExTRI, NTNU.Curated, TRRUST; PMID 10918063, 11313996, 11792626, 12682075]
- FOS+JUNB complex induces transcription of [this gene product] [ExTRI, NTNU.Curated, TRRUST; PMID 10918063, 11313996, 11792626, 12682075]
- FOS+JUND complex induces transcription of [this gene product] [ExTRI, NTNU.Curated, TRRUST; PMID 10918063, 11313996, 11792626, 12682075]
- JUN complex induces transcription of [this gene product] [ExTRI, NTNU.Curated, TRRUST; PMID 10918063, 11313996, 11792626, 12682075]
- JUNB complex induces transcription of [this gene product] [ExTRI, NTNU.Curated, TRRUST; PMID 10918063, 11313996, 11792626, 12682075]
- JUNB+JUND complex induces transcription of [this gene product] [ExTRI, NTNU.Curated, TRRUST; PMID 10918063, 11313996, 11792626, 12682075]
- JUND complex induces transcription of [this gene product] [ExTRI, NTNU.Curated, TRRUST; PMID 10918063, 11313996, 11792626, 12682075]
- JUN+JUNB complex induces transcription of [this gene product] [ExTRI, NTNU.Curated, TRRUST; PMID 10918063, 11313996, 11792626, 12682075]
- JUN+JUND complex induces transcription of [this gene product] [ExTRI, NTNU.Curated, TRRUST; PMID 10918063, 11313996, 11792626, 12682075]
- JUN (Transcription factor Jun) induces transcription of [this gene product] [ExTRI, NTNU.Curated, RegNetwork, TRED, TRRUST, DoRothEA confidence A; PMID 10918063, 11792626, 12682075]
- FOSL1 (Fos-related antigen 1) induces transcription of [this gene product] [ExTRI, NTNU.Curated; PMID 11313996, 12682075]
- CREB1 (Cyclic AMP-responsive element-binding protein 1) induces transcription of [this gene product] [HTRI, HTRIdb, DoRothEA confidence D; PMID 20042643]
- EHF (ETS homologous factor) induces transcription of [this gene product] [ARACNe-GTEx, ExTRI, GEREDB, SIGNOR, TRRUST, DoRothEA confidence A; PMID 12682075]
- ELF3 (ETS-related transcription factor Elf-3) induces transcription of [this gene product] [ExTRI, GEREDB, SIGNOR, TRRUST, DoRothEA confidence D; PMID 12682075]
- FOSL2 (Fos-related antigen 2) induces transcription of [this gene product] [NTNU.Curated; PMID 11313996]
- ZEB1 (Zinc finger E-box-binding homeobox 1) induces transcription of [this gene product] [DoRothEA-A, HTRI, HTRIdb, TRRUST, DoRothEA confidence A; PMID 20042643]

Intercellular roles and location: intracellular

Target: SPRR1B
Identifier: P22528
Protein name: Cornifin-B